MIBiG BGC0001548: citrulassin A

Organism: Streptomyces albulus (NCBI taxon 1971)
Biosynthetic class: ribosomal, RiPP
Locus: LWBU01000091.1, positions 108186-111640
Annotation: completeness unknown, quality questionable.

Compounds
citrulassin A: C69H120N20O21, 1564.8937 Da; SMILES C[C@H]1C(=O)NCC(=O)N[C@H](C(=O)N[C@@H](CC(=O)N[C@H](C(=O)N[C@H](C(=O)NCC(=O)N[C@H](C(=O)N1)CC(C)C)CC(C)C)CC(C)C)C(=O)N[C@@H](CCCNC(=O)N)C(=O)N[C@@H](CC(C)C)C(=O)N[C@@H](C(C)C)C(=O)N[C@@H](CC(C)C)C(=O)N[C@@H](CO)C(=O)N[C@@H](CCCCN)C(=O)N[C@@H](CC(=O)N)C(=O)O)CC(=O)N; database ids pubchem:124080860

Genes, in cluster order
A4V12_08800 (OAL15484.1; 280 aa, + strand): oxetanocin A resistance protein. predicted role: other
A4V12_08805 (OAL15485.1; 148 aa, - strand): polyketide beta-ketoacyl synthase. predicted role: biosynthetic; domains PF13471
A4V12_08810 (OAL15486.1; 84 aa, - strand): hypothetical protein. predicted role: biosynthetic, additional; domains Stand_Alone_Lasso_RRE, PF05402
A4V12_08815 (606 aa, - strand): asparagine synthase. predicted role: biosynthetic; domains Asn_synthase

References: PMID 28244986